L-Alanine + Glyoxylic acid = Pyruvic acid + Glycine ( Alanine,Aspartic acid and Asparagine metabolism )

Organism: Homo sapiens
Source: INOH (Pathway Commons 12) MI0020247

Steps:

Reaction 1: Transference
Reaction: L-Alanine + Glyoxylic acid <=> Pyruvic acid + Glycine
Takes place in: cell
Catalysed by: AGXT2 | AGXT
Follows, from another pathway: L-Alanine + 2-Oxo-glutaric acid = Pyruvic acid + L-Glutamic acid ( Alanine,Aspartic acid and Asparagine metabolism ); ATP + Pyruvic acid + CO2 + H2O = ADP + Oxaloacetic acid + Orthophosphate ( Alanine,Aspartic acid and Asparagine metabolism )

Members (2): AGXT, AGXT2